Reaction class: C5a-C6a:C8y+*-*+O6a:C1a+O5a-C1a+O6a
KEGG reaction class RC03584 (atom-type changes at the reaction centre, the different atoms and the matched atoms)

[Substrate-product pairs]
- Acetate / 2,4-Diacetylphloroglucinol

[Reactions]
- 2,4-Diacetylphloroglucinol + H2O <=> 2-Acetylphloroglucinol + Acetate (R12392)
